Pathway: selenocysteinyl-tRNA(Sec) biosynthesis
Organism: Aeropyrum pernix (strain ATCC 700893 / DSM 11879 / JCM 9820 / NBRC 100138 / K1)

Class: Aminoacyl-tRNA biosynthesis

Sub-pathway: L-seryl-tRNA(Sec) from L-serine and tRNA(Sec)
Step 1 of 1: Serine--tRNA ligase, gene serS (APE_1976.1), UniProt Q9YAG3, EC 6.1.1.11
  tRNA(Ser) + L-serine + ATP = L-seryl-tRNA(Ser) + AMP + diphosphate + H(+) [RHEA:12292]
  tRNA(Sec) + L-serine + ATP = L-seryl-tRNA(Sec) + AMP + diphosphate + H(+) [RHEA:42580]
  Location: Cytoplasm
  Function: Catalyzes the attachment of serine to tRNA(Ser). Is also able to aminoacylate tRNA(Sec) with serine, to form the misacylated tRNA L-seryl-tRNA(Sec), which will be further converted into selenocysteinyl-tRNA(Sec).
  Evidence for the pathway: by sequence model
